MNXR99328: Beta oxidation of long chain fatty acid

Reaction: NADH (MNXM10) + acetyl-CoA (MNXM1104266) + C16:3 fatty acyl-coa, derived from C18:3 (MNXM162666) + H2O2 (MNXM732620) = (6Z,9Z,12Z)-octadecatrienoyl-CoA (MNXM1104071) + CoA (MNXM727276) + O2 (MNXM735438) + NAD(+) (MNXM8) + H2O (WATER)
Not balanced or not checked.
Compounds:
- NADH (MNXM10; chebi:57945), C21H27N7O14P2, charge -2, SMILES NC(=O)C1=CN([C@@H]2O[C@H](COP(=O)([O-])OP(=O)([O-])OC[C@H]3O[C@@H](N4C=NC5=C4N=CN=C5N)[C@H](O)[C@@H]3O)[C@@H](O)[C@H]2O)C=CC1
- acetyl-CoA (MNXM1104266; chebi:57288), C23H34N7O17P3S, charge -4, SMILES CC(=O)SCCNC(=O)CCNC(=O)[C@H](O)C(C)(C)COP(=O)([O-])OP(=O)([O-])OC[C@H]1O[C@@H](N2C=NC3=C2N=CN=C3N)[C@H](O)[C@@H]1OP(=O)([O-])[O-]
- C16:3 fatty acyl-coa, derived from C18:3 (MNXM162666; biggM:c163_4Z_7Z_10Zcoa)
- H2O2 (MNXM732620; chebi:16240), H2O2, charge 0, SMILES [H]OO[H]
- (6Z,9Z,12Z)-octadecatrienoyl-CoA (MNXM1104071; chebi:57363), C39H60N7O17P3S, charge -4, SMILES CCCCC/C=C\C/C=C\C/C=C\CCCCC(=O)SCCNC(=O)CCNC(=O)[C@H](O)C(C)(C)COP(=O)([O-])OP(=O)([O-])OC[C@H]1O[C@@H](N2C=NC3=C2N=CN=C3N)[C@H](O)[C@@H]1OP(=O)([O-])[O-]
- CoA (MNXM727276; chebi:57287), C21H32N7O16P3S, charge -4, SMILES CC(C)(COP(=O)([O-])OP(=O)([O-])OC[C@H]1O[C@@H](N2C=NC3=C2N=CN=C3N)[C@H](O)[C@@H]1OP(=O)([O-])[O-])[C@@H](O)C(=O)NCCC(=O)NCCS
- O2 (MNXM735438; chebi:15379), O2, charge 0, SMILES O=O
- NAD(+) (MNXM8; chebi:57540), C21H26N7O14P2, charge -1, SMILES NC(=O)C1=CC=C[N+]([C@@H]2O[C@H](COP(=O)([O-])OP(=O)([O-])OC[C@H]3O[C@@H](N4C=NC5=C4N=CN=C5N)[C@H](O)[C@@H]3O)[C@@H](O)[C@H]2O)=C1
- H2O (WATER; mnx:WATER), H2O, charge 0, SMILES [H]O[H]

The same reaction in each source database:
- BiGG FAOXC183_6Z_9Z_12Zx (Beta oxidation of long chain fatty acid): Acetyl-CoA + Hydrogen peroxide + H+ + Nicotinamide adenine dinucleotide - reduced + C16:3 fatty acyl-coa, derived from C18:3 = Coenzyme A + H2O H2O + Nicotinamide adenine dinucleotide + O2 O2 + Gamma-linolenoyl-CoA
